MNXR161248: Phospholipid: diacylglycerol acyltransferase (16:1(9Z)/20:5(5Z,8Z,11Z,14Z,17Z)/22:6(4Z,7Z,10Z,13Z,16Z,19Z))

Reaction: 1,2-Diacyl-sn-glycerol(16:1(9Z)/20:5(5Z,8Z,11Z,14Z,17Z)) + Phosphatidylcholine(18:1(9Z)/22:6(4Z,7Z,10Z,13Z,16Z,19Z)) = 1-18:1(9Z)-2-lysophosphatidylcholine + Triacylglycerol (16:1(9Z)/20:5(5Z,8Z,11Z,14Z,17Z)/22:6(4Z,7Z,10Z,13Z,16Z,19Z))
Not balanced or not checked.
Compounds:
- 1,2-Diacyl-sn-glycerol(16:1(9Z)/20:5(5Z,8Z,11Z,14Z,17Z)) (MNXM1091529; biggM:12dgr1619Z205n3)
- Phosphatidylcholine(18:1(9Z)/22:6(4Z,7Z,10Z,13Z,16Z,19Z)) (MNXM1093775; biggM:pc1819Z226n3)
- 1-18:1(9Z)-2-lysophosphatidylcholine (MNXM1091652; biggM:1agpc181)
- Triacylglycerol (16:1(9Z)/20:5(5Z,8Z,11Z,14Z,17Z)/22:6(4Z,7Z,10Z,13Z,16Z,19Z)) (MNXM1094211; biggM:tag1619Z205n3226n3)

The same reaction in each source database:
- BiGG PLDAGAT_HDE_EPA_DHA_PC_5_c (Phospholipid: diacylglycerol acyltransferase (16:1(9Z)/20:5(5Z,8Z,11Z,14Z,17Z)/22:6(4Z,7Z,10Z,13Z,16Z,19Z))): 1-18:1(9Z)-2-lysophosphatidylcholine + Triacylglycerol (16:1(9Z)/20:5(5Z,8Z,11Z,14Z,17Z)/22:6(4Z,7Z,10Z,13Z,16Z,19Z)) = 1,2-Diacyl-sn-glycerol(16:1(9Z)/20:5(5Z,8Z,11Z,14Z,17Z)) + Phosphatidylcholine(18:1(9Z)/22:6(4Z,7Z,10Z,13Z,16Z,19Z))
